Automatic matches of the figure's words to Homo sapiens gene names (unchecked): CCL2, IFNG, ACE2, PTGS2, CCL5, SNCA, TNF, IL1B, IL6

Caption: Network connectivity pathway map of ACE2’s downstream effects of simulated SARS-CoV-2 infection on predicted activity of the NISP. COVID-19-induced inhibition of ACE2 upregulates IRF7, IL1B, TNF, HLA-DRB5, STAT1, AGT, AKT1, IL6, HLA-DRA, and PTGS2 and inhibits CCL2 and CCL5, causing increased activity of the NISP and an overall increase in SNCA expression, eventually leading to PD progression
Paper: Meta-Analysis of the Mechanisms Underlying COVID-19 Modulation of Parkinson’s Disease. Jonathan Zhang, et al. Int J Mol Sci. 2023 Sep;24(17). PMC10487929, F10
Pathway figure: Network connectivity pathway map of ACE2’s downstream effects of simulated SARS-CoV-2 infection on predicted activity of the NISP
